Text mining of the figure suggests these Homo sapiens genes: SLCO1B1, DHFR, TYMS, MTHFR, SLC19A1

Caption: Folate metabolic pathway disrupted by methotrexate (MTX). MTX—methotrexate; pg-MTX—polyglutamated MTX; THF—etrahydrofolate; DHF—dihydrofolate; SAM—S-adenosyl methionine; DHFR—dihydrofolate reductase; TYMS—thymidylate synthetase; MTHFR—methylenetetrahydrofolate reductase; SLC19A1—Solute Carrier Family 19 Member 1; SLCO1B1—Solute Carrier Organic Anion Transporter Family Member 1B1.
Paper: Pharmacogenomic Markers of Methotrexate Response in the Consolidation Phase of Pediatric Acute Lymphoblastic Leukemia Treatment. Nikola Kotur, et al. Genes (Basel). 2020 Apr;11(4):468. PMC7230684, F1
Pathway figure: Folate metabolic pathway disrupted by methotrexate (MTX)
